Pathway figure: Genetic basis of kidney cancer: a metabolic disease
Paper: The genetic basis of kidney cancer: a metabolic disease. W. Marston Linehan, et al. Nat Rev Urol. ;7(5):277-285. PMC2929006, F2

Caption: The VHL E3 ubiquitin ligase complex targets the hypoxia inducible factors for ubiquitin-mediated degradation. This process is mediated by HIF prolyl hydroxylase (PHD) and an essential cofactor, 2-oxoglutarate (2-OG). This is an oxygen/iron sensing system; when the cell is hypoxic or iron levels are low, the VHL complex cannot target and degrade HIF and HIF over-accumulates, driving the transcription of a number of genes important in cancer, such as vascular endothelial growth factor (VEGF), platelet derived growth factor (PDGF) and the glucose transporter, GLUT 1.(–)
